Viral strategies for evading the cGAS/STING pathway
Cytosolic DNA‐sensing immune response and viral infection. Takayuki Abe, et al. Microbiol Immunol. 2019 Feb;63(2):51-64. PMC7168513, Figure 2

Viral strategies for evading the cGAS/STING pathway. Schema summarizing virus‐mediated immune strategies for evasion of the cGAS/STING pathway. To escape from the cytosolic DNA‐sensing immune response via the cGAS/STING pathway, several viruses may manipulate this signal activation through various evasion strategies, including: (i) inhibition of the function of cGAS or STING via physical interaction; (ii) manipulation of the PTMs system involved in the cGAS/STING function; (iii) induction of proteolysis and degradation of cGAS or STING; (iv) sequestration of the DNA‐sensing process mediated by cGAS; and (v) inhibition of STING‐dependent signal activation at the level of transcription factors such as IRF3 and NF‐κB. HcoV, human coronavirus; SARS, severe acute respiratory syndrome; PEDV, porcine epidemic diarrhea virus; HTLV‐1, human T lymphotropic virus type‐1; 63, K63‐linked ubiquitin.

Automatic matches of the figure's words to Mus musculus gene names (unchecked): Cgas, Hc, Irf3
